# Phosphoserine phosphatase (serB, b4388, UniProt P0AGB0); also called PSP, PSPase, O-phosphoserine phosphohydrolase

Organism: Escherichia coli K-12 MG1655
EC: 3.1.3.3
Location: Cytoplasmic
General function: Involved in catalytic activity
Specific function: O-phospho-L(or D)-serine + H(2)O = L(or D)- serine + phosphate

## Pathways
Secondary Metabolites: cysteine biosynthesis from serine (PW000977); cysteine biosynthesis (PW000800); serine biosynthesis and metabolism (PW000809); Glycine, serine and threonine metabolism (ec00260); Metabolic pathways (eco01100); Methane metabolism (ec00680); Microbial metabolism in diverse environments (ec01120)

## Reactions
DL-O-Phosphoserine + Water => Phosphate + L-Serine

## Metabolites
DL-O-Phosphoserine; Inorganic phosphate; L-Serine; O-Phospho-D-serine; Phosphate; Phosphoserine; Water

## Gene Ontology
Function: catalytic activity; hydrolase activity; hydrolase activity, acting on ester bonds; phosphatase activity; phosphoric ester hydrolase activity; phosphoserine phosphatase activity
Process: cellular amino acid and derivative metabolic process; cellular amino acid metabolic process; cellular metabolic process; L-serine biosynthetic process; L-serine metabolic process; metabolic process; serine family amino acid metabolic process

## References
PMID 9278503, PMID 7610040, PMID 16738553, PMID 2997734